Type: synthetic organic

Targets:
protein kinase C alpha [PRKCA] (inhibitor, inhibition; pIC50 6.1; human; PMID 12749884)
protein kinase C beta [PRKCB] (inhibitor, inhibition, selective; pIC50 7.5; human; PMID 12749884)
protein kinase C delta [PRKCD] (inhibitor, inhibition; pIC50 6.0; human; PMID 12749884)
protein kinase C gamma [PRKCG] (inhibitor, inhibition; pIC50 5.7; human; PMID 12749884)

Ligand: enzastaurin